MetaCyc pathway: palmitoleate biosynthesis III (cyanobacteria)

2 reactions in ModelSEED biochemistry, ordered through shared intermediates.

1. rxn41238 | unnamed reaction | Palmitoyl-CoA + ACYL-SN-GLYCEROL-3P <=> CoA + 2-Palmitoyl-L-Phosphatidate
2. rxn47576 | unnamed reaction | O2 + 2 H+ + 2 Reduced-ferredoxins + 2-Palmitoyl-L-Phosphatidate <=> 2 H2O + 2 Oxidized-ferredoxins + 2-Palmitoleoyl-L-Phosphatidate

Classes: Palmitoleate Biosynthesis; Unsaturated Fatty Acid Biosynthesis; Fatty Acid Biosynthesis; Fatty Acid and Lipid Biosynthesis